Kinetic measurements of one enzymatic reaction
Homo sapiens: purine-nucleoside phosphorylase (EC 2.4.2.1), PNP (P00491). Source: Human erythrocyte purine nucleoside phosphorylase: molecular weight and physical properties. A Theorell-Chance catalytic mechanism (PMID 114517).
  - reverse direction; tissue erythrocyte; rate law Competitive product inhibition; pH 7, 25 °C; concentration(Guanosine) 0 to 8e-05 M, Ki(Guanosine) 1e-05 M, concentration(alpha-D-Ribose 1-phosphate) 0.0004 M, concentration(Guanine) 0 to 0.0001 M, concentration(unknown compound) 0.0104 mg/ml
  - reverse direction; tissue erythrocyte; rate law Competitive product inhibition; pH 7, 25 °C; concentration(Phosphate) 0 to 0.05 M, concentration(Guanine) 0.0002 M, Ki(Phosphate) 0.0044 M, concentration(alpha-D-Ribose 1-phosphate) 0 to 0.0008 M, concentration(unknown compound) 0.0104 mg/ml
  - reverse direction; tissue erythrocyte; rate law Noncompetitive product inhibition; pH 7, 25 °C; Ki(Phosphate) 0.026 M, concentration(unknown compound) 0.0104 mg/ml, concentration(Phosphate) 0 to 0.04 M, concentration(alpha-D-Ribose 1-phosphate) 0.0003 M, concentration(Guanine) 0 to 0.0001 M
  - forward direction; tissue erythrocyte; rate law Competitive product inhibition; pH 7, 25 °C; concentration(Guanosine) 0 to 0.0001 M, Ki(Guanine) 1.25e-05 M, concentration(Phosphate) 0.0002 M, concentration(Guanine) 0 to 4e-05 M
  - forward direction; tissue erythrocyte; rate law Noncompetitive product inhibition; pH 7, 25 °C; Ki(alpha-D-Ribose 1-phosphate) 0.00135 M, concentration(unknown compound) 0.0104 mg/ml, concentration(alpha-D-Ribose 1-phosphate) 0 to 0.0004 M, concentration(Guanosine) 0 to 0.0002 M
  - reverse direction; tissue erythrocyte; rate law Theorell-Chance Bi Bi; pH 7, 25 °C; Km(alpha-D-Ribose 1-phosphate) 0.000228 M, Km(Guanine) 3.08e-05 M
  - forward direction; tissue erythrocyte; rate law Theorell-Chance Bi Bi; pH 7, 25 °C; Km(Phosphate) 0.0131 M, Km(Guanosine) 4.43e-05 M
Oryctolagus cuniculus: purine-nucleoside phosphorylase (EC 2.4.2.1). Source: Monomeric purine nucleoside phosphorylase from rabbit liver. Purification and characterization (PMID 1390).
  - forward direction; tissue liver; rate law Sequential Bi Bi; pH 6.25, 40 °C; Km(Phosphate) 0.0154 M, concentration(Guanosine) 2.5e-05 to 0.0002 M, concentration(Phosphate) 0.0025 to 0.2 M
  - reverse direction; tissue liver; rate law Michaelis-Menten; pH 6.3, 40 °C; Km(Guanine) 1.82e-05 M, concentration(Guanine) 0 to 0.0002 M
  - reverse direction; tissue liver; rate law Michaelis-Menten; pH 6.3, 40 °C; Km(alpha-D-Ribose 1-phosphate) 0.000134 M, concentration(alpha-D-Ribose 1-phosphate) 0 to 0.0002 M
  - forward direction; tissue liver; rate law Competitive product inhibition; pH 6.25, 40 °C; Km(Guanosine) 5e-05 M, Ki(Guanine) 1.25e-05 M, concentration(Guanosine) 1.25e-05 to 0.0002 M, concentration(Guanine) 0 to 5e-05 M
  - forward direction; tissue liver; inhibited by Hypoxanthine; rate law Competitive inhibition; pH 6.25, 40 °C; Ki(Hypoxanthine) 2.5e-05 M, Km(Guanosine) 5e-05 M, concentration(Guanosine) 1.25e-05 to 0.0002 M, concentration(Hypoxanthine) 1.25e-05 to 5e-05 M
  - forward direction; tissue liver; rate law Noncompetitive product inhibition; pH 6.25, 40 °C; Km(Guanosine) 5e-05 M, concentration(Guanosine) 2.5e-05 to 0.0002 M, concentration(alpha-D-Ribose 1-phosphate) 0.00019 to 0.00038 M, Ki(alpha-D-Ribose 1-phosphate) 0.000361 M
  - forward direction; tissue liver; inhibited by p-Chloromercuribenzoate; rate law Noncompetitive inhibition; pH 6.25, 40 °C; concentration(p-Chloromercuribenzoate) 0 to 1.25e-05 M, Ki(p-Chloromercuribenzoate) 5.68e-06 M, concentration(Guanosine) 1.6e-05 to 0.0002 M, Km(Guanosine) 5e-05 M
Pyrococcus furiosus: purine-nucleoside phosphorylase (EC 2.4.2.1), mtnP (Q8U4Q8). Source: Methylthioadenosine phosphorylase from the archaeon Pyrococcus furiosus. Mechanism of the reaction and assignment of disulfide bonds (PMID 15606771).
  - forward direction; rate law Michaelis-Menten; recombinant; pH 7.4, 80 °C; Km(Guanosine) 0.000916 M

Reaction: Phosphate + Guanosine <-> Guanine + alpha-D-Ribose 1-phosphate (SABIO-RK)